# MSA1 regulon

Organism: Saccharomyces cerevisiae S288c
Source: YEASTRACT+
Targets: 3 genes: 1 with DNA binding evidence, 2 with expression evidence, 0 with both
Sign: positive means that the factor raises the gene's expression

ChIP (direct evidence; van der Felden 2014, PMID 24732795). Strain S288c. Condition: SC medium. Genes bound (1):
MSB2

GFP - wt vs TF mutant (indirect evidence; van der Felden 2014, PMID 24732795). Strain S288c. Condition: SC medium. Genes positively regulated (1):
FLO11

Microarray analysis - wt vs TF mutant (indirect evidence; van der Felden 2014, PMID 24732795). Strain S288c. Condition: SC medium. Genes positively regulated (1):
YJU2

Systematic name: YOR066W
Product: Msa1p
